1190002H23Rik: innate immunity interactions
Curated in InnateDB. Organism: Mus musculus.

Egr2 interacts with 1190002H23Rik (physical association; 1190002H23Rik dna). chromatin immunoprecipitation assay, CD4-positive helper T cell, lymphoid tissue, PMID 23548837